A KEGG ortholog group

This ortholog is Synechococcus phage phosphoribosylformylglycinamidine synthase.
KEGG ortholog K27417
